Organism: Bos taurus
Type: enzyme

Associated metabolites:
Hyaluronan

Protein: Hyaluronan binding protein 4 (gene HABP4, UniProt A2VDN1, BMDBP02235)